# Deleted entry
EC 3.1.3.31
Class: Hydrolases > Acting on ester bonds > Phosphoric-monoester hydrolases

Reactions in KEGG
  5'-Ribonucleotide + H2O <=> Ribonucleoside + Orthophosphate (R07297)

Comment
  Deleted entry: nucleotidase. The activity may be that of an acid phosphatase.

History
  EC 3.1.3.31 created 1972 (EC 3.1.3.30 created 1972, incorporated 1992), deleted 2020
